APOD (Homo sapiens): relations recorded in Comparative Toxicogenomics Database
Gene-to-gene relations here were derived automatically, often by joining two papers through a shared chemical. They need not mean that one gene acts on the other.

APOD has its expression controlled by INS [PMID 28628672]; TGFB1 [PMID 30165855].
APOD has its state changed by ALDH1A1 [PMID 27793605, 28182653]; ALDH1A2 [PMID 10862743, 12547725, 16166285, 16368932, 16818722, 16982809 and 4 more]; ALDH1A3 [PMID 16207763, 16836633, 17473173, 17526768, 18831967, 21138835 and 1 more]; ATOX1 [PMID 23896426, 32278528]; ATP7A [PMID 11350187, 14985339, 15467011, 15923132, 21336677, 23345593 and 5 more]; ATP7B [PMID 16549536, 23896426, 24368744, 24522273, 32278528]; CLDN3 [PMID 23053666, 23896426]; CLDN4 [PMID 23053666, 23896426]; CYP26A1 [PMID 18059332, 28182653]; CYP26B1 [PMID 28182653, 29379198]; HCAR2 [PMID 16386710, 28182653]; HCAR3 [PMID 16386710, 28182653]; HMOX1 [PMID 21660147, 28182653]; LRAT [PMID 16461020, 18316031]; MTHFR [PMID 23896426, 24583748]; PPARG [PMID 28182653]; PTGDS [PMID 16386710, 28182653]; PTGS1 [PMID 16386710, 28182653]; RBP1 [PMID 16150442, 16461020]; RDH10 [PMID 16982809, 28182653]; RDH12 [PMID 16269441, 16461020]; RPE65 [PMID 16150724, 16461020]; SCO1 [PMID 21563821, 23896426]; SCO2 [PMID 21563821, 23345593, 23896426]; SDR16C5 [PMID 27793605, 28182653].
APOD has its state changed by SELENBP1 [PMID 23720494, 23896426]; SLC31A1 [PMID 23896426, 25594011, 32278528]; SLC31A2 [PMID 23896426, 24522273]; SLC8A1 [PMID 10329968, 23896426]; SMIM1 [PMID 23720494, 23896426]; STRA6 [PMID 16461020, 18316031].
APOD is affected by (-)-demecolcine [PMID 23649840]; 17beta-estradiol [PMID 16514628, 17404688, 19619570, 26921789, 27163517, 30165855]; 2,3,7,8-tetrachlorodibenzodioxine [PMID 19619570]; 2,3-bis(4-hydroxyphenyl)propionitrile [PMID 26921789]; 3-isobutyl-1-methyl-7H-xanthine [PMID 28628672]; 3-methyladenine [PMID 28182653]; 5-aza-2'-deoxycytidine [PMID 16865689]; 8-anilinonaphthalene-1-sulfonic acid; Aflatoxin B2 alpha [PMID 30157460]; Copper; DAUDA; N(alpha)-methyl-L-tryptophan [PMID 31054353]; Vincristine [PMID 23649840]; acrylamide [PMID 32763439]; afimoxifene [PMID 16514628]; aflatoxin B1 [PMID 27153756, 30157460]; all-trans-4-oxoretinoic acid [PMID 15982314]; all-trans-retinoic acid [PMID 15982314]; all-trans-retinol; anthra[1,9-cd]pyrazol-6(2H)-one [PMID 21688324]; benzo[a]pyrene [PMID 27901495, 30157460]; benzo[e]pyrene [PMID 30157460]; bisphenol A [PMID 25181051, 29458080, 31715268, 33376534, 34947998, 35341816 and 2 more]; cadmium atom [PMID 29741670]; celecoxib [PMID 33160981].
APOD is affected by chloroquine [PMID 28182653]; cisplatin [PMID 27392435]; coumestrol [PMID 19167446]; dexamethasone [PMID 28628672]; doxorubicin [PMID 29803840]; formaldehyde [PMID 23649840]; fulvestrant [PMID 16514628, 27163517]; genistein [PMID 20884965]; indometacin [PMID 28628672]; medroxyprogesterone acetate [PMID 20843944]; methapyrilene [PMID 30157460]; nickel atom; ospemifene [PMID 27163517]; oxidopamine [PMID 33160981]; paclitaxel [PMID 19682730]; paraquat [PMID 18419796, 21688324, 28182653, 33160981]; progesterone [PMID 17404688, 20864642, 21795739]; propanal [PMID 26079696]; raloxifene hydrochloride [PMID 16514628, 27163517]; silicon dioxide [PMID 25895662]; silver molecular entity [PMID 29703973]; sirolimus [PMID 28182653]; tamoxifen [PMID 27163517]; trichostatin A [PMID 16865689]; valproic acid [PMID 29154799].